KLK11 (kallikrein-related peptidase 11)
Signalling relations curated in SPIKE. Organism: Homo sapiens.

Member of: Kallikreins (family)